Organism: Prochlorococcus marinus (strain NATL1A)

Sub-pathway: 1,4-dihydroxy-2-naphthoate from chorismate
Step 2 of 7: 2-succinyl-5-enolpyruvyl-6-hydroxy-3-cyclohexene-1-carboxylate synthase, gene menD (NATL1_06631), UniProt A2C165, EC 2.2.1.9
  isochorismate + 2-oxoglutarate + H(+) = 5-enolpyruvoyl-6-hydroxy-2-succinyl-cyclohex-3-ene-1-carboxylate + CO2 [RHEA:25593]
  Cofactors: Mg(2+), Mn(2+), thiamine diphosphate
  Evidence for the pathway: by sequence model
Step 7 of 7: 1,4-dihydroxy-2-naphthoyl-CoA hydrolase, gene NATL1_02481, UniProt A2C002, EC 3.1.2.28
  1,4-dihydroxy-2-naphthoyl-CoA + H2O = 1,4-dihydroxy-2-naphthoate + CoA + H(+) [RHEA:26309]
  Evidence for the pathway: by sequence model

Pathway: 1,4-dihydroxy-2-naphthoate biosynthesis (quinol/quinone metabolism) in Prochlorococcus marinus (strain NATL1A).
